TUSC3 (Homo sapiens): relations recorded in Comparative Toxicogenomics Database

TUSC3 is affected by 5-aza-2'-deoxycytidine [PMID 21095227]; Arsenic [PMID 25304211]; aflatoxin B1 [PMID 19770486, 21641981]; amiodarone [PMID 19774075]; aristolochic acid A [PMID 33212167]; azathioprine [PMID 22623647]; benzo[a]pyrene [PMID 21871943, 27901495]; benzo[a]pyrene diol epoxide I [PMID 20382639]; benzo[e]pyrene [PMID 30157460]; copper(II) sulfate [PMID 19549813]; cyclosporin A [PMID 20106945, 25562108, 27989131]; disodium selenite [PMID 18175754]; ivermectin [PMID 32959892]; lead(0) [PMID 37386098]; methapyrilene [PMID 30157460]; methylmercury chloride [PMID 28001369]; paracetamol [PMID 29067470, 33387578]; perfluoroundecanoic acid [PMID 32653021]; quercetin [PMID 21632981]; silicon dioxide [PMID 23806026]; sodium arsenite [PMID 28589171]; temozolomide [PMID 31758290]; tert-butyl hydroperoxide [PMID 15336504]; theophylline [PMID 16083514]; urethane [PMID 28818685].
TUSC3 is affected by valproic acid [PMID 15901671, 23179753, 28001369, 29154799].